The N-acylethanolamine Proton Transport (NAE-PT) Family (TC 2.B.52)
============================================================

Transporter Classification Database family. Class 2: Electrochemical Potential-driven Transporters; subclass 2.B: Nonribosomally synthesized porters.

The N-acylethanolamine Proton Transport (NAE-PT) Family N-acylethanolamines (NAEs), N-arachidonoylethanolamine (anandamide) and N-oleoylethanolamine in nominally Ca2+-free media, are weakly protonophoric, manifested by dissipation of the transmembrane potential and stimulation of resting state respiration. The strongest action was exhibited by N-arachidonoylethanolamine, followed by N-oleoylethanolamine, whereas N-palmitoylethanolamine was almost inactive. These protonophoric effects were resistant to cyclosporin A (CsA) and were weaker than those of corresponding nonesterified fatty acids (Wasilewski et al. 2004). In uncoupled mitochondria, N-arachidonoylethanolamine and N-oleoylethanolamine partly inhibited mitochondrial respiration with glutamate and succinate but not with tetramethyl-p-phenylenediamine (TMPD) plus ascorbate as respiratory substrates. In mitochondria preloaded with small amounts of Ca2+, NAEs produced a much stronger dissipation of the membrane potential and a release of accumulated calcium, both effects being inhibited by CsA, indicative of opening of the mitochondrial permeability transition pore (PTP). Again, the potency of this action was N-arachidonoylethanolamine>N-oleoylethanolamine>N-palmitoylethanolamine. However, in spite of making the matrix space accessible to external [14C]sucrose, N-arachidonoylethanolamine and N-oleoylethanolamine resulted in only a limited swelling of mitochondria and diminished the rate of swelling produced by high Ca2+ load.